A biosynthetic gene cluster
Organism: Streptomyces candidus (NCBI taxon 67283)
Biosynthetic class: other
Locus: MH493900.1, positions 1-30030
Annotation: completeness unknown, quality questionable, entry retired (Duplicate of BGC0001985).

Genes, in cluster order
- prfA (QDX19140.1; 396 aa, - strand): MFS transporter. predicted role: transport
- prfB (QDX19141.1; 476 aa, - strand): adenylosuccinate lyase. predicted role: biosynthetic, additional
- prfF (QDX19142.1; 224 aa, + strand): HAD family hydrolase. predicted role: biosynthetic, additional
- prfH (QDX19143.1; 118 aa, + strand): Cupin domain containing protein. predicted role: biosynthetic, additional; domains MannoseP_isomer
- prfT (QDX19144.1; 334 aa, - strand): Beta-ribofuranosylaminobenzene 5'-phosphate synthase
- prfC (QDX19145.1; 343 aa, - strand): SAICAR synthetase
- prfS (QDX19146.1; 540 aa, - strand): fumarate reductase/succinate dehydrogenase. predicted role: biosynthetic, additional
- prfE (QDX19147.1; 329 aa, + strand): putative monooxygenase
- prfD (QDX19148.1; 444 aa, + strand): putative monooxygenase. predicted role: biosynthetic, additional
- prfG (QDX19149.1; 288 aa, + strand): transcriptional regulator
- prfR (QDX19150.1; 351 aa, - strand): glycine/D-amino acid oxidase. predicted role: biosynthetic, additional
- prfM (QDX19151.1; 413 aa, + strand): phosphoribosylglycinamide synthetase. predicted role: biosynthetic, additional; domains ATP-grasp
- prfL (QDX19152.1; 390 aa, + strand): saccharopine dehydrogenase
- prfK (QDX19153.1; 437 aa, + strand): L-lysine N6-monooxygenase. predicted role: biosynthetic, additional
- prfJ (QDX19154.1; 668 aa, + strand): methionine-tRNA ligase. predicted role: biosynthetic, additional; domains MannoseP_isomer
- prf1 (QDX19155.1; 250 aa, + strand): SAICAR synthetase
- prf2 (QDX19156.1; 233 aa, + strand): short chain dehydrognase. predicted role: biosynthetic, additional; domain order PKS_KR
- prf3 (QDX19157.1; 260 aa, + strand): hydrolase. predicted role: biosynthetic, additional
- prf4 (QDX19158.1; 288 aa, + strand): ATP phosphoribosyltransferase
- prfU (QDX19159.1; 402 aa, + strand): phthalate 4,5-dioxygenase
- prfQ (QDX19160.1; 387 aa, - strand): amidohydrolase
- prf5 (QDX19161.1; 404 aa, - strand): MFS transporter. predicted role: transport
- prfI (QDX19162.1; 156 aa, - strand): flavin reductase. predicted role: biosynthetic, additional
- prfN (QDX19163.1; 169 aa, - strand): FMN reductase
- orf1 (QDX19164.1; 643 aa, + strand): amino acid adenylation protein. predicted role: biosynthetic, additional; domain order AMP-binding

References: PMID 31676476, doi:10.1128/AEM.01971-19

This cluster makes pyrazofurin A (MIBiG BGC0002041).

Compounds
- pyrazofurin A: SMILES C([C@@H]1[C@H]([C@H]([C@@H](O1)C2=NNC(=C2O)C(=O)N)O)O)O; database ids pubchem:135413551

See also: BGC0001985